# tRNA processing (PWY0-1479)

Organism: Pseudomonas aeruginosa PAO1
Source: PAMDB

## Proteins
ribonuclease P protein component (rnpA, PA5569); ribonuclease D (rnd, PA1294); ribonuclease PH tRNA nucleotidyltransferase (rph, PA5334); Multifunctional CCA protein (cca, PA0584); ribonuclease T (rnt, PA3528); ribonuclease E (rne, PA2976); probable ribonuclease (PA0951)

## Metabolites
phosphate; H2O